(E,E)-Piperoyl-CoA (cpd01699) in ModelSEED biochemistry

formula C33H40N7O19P3S, charge -4, mass 964.0; SMILES CC(C)(COP(=O)([O-])OP(=O)([O-])OC[C@H]1O[C@@H](n2cnc3c(N)ncnc32)[C@H](O)[C@@H]1OP(=O)([O-])[O-])[C@@H](O)C(=O)NCCC(=O)NCCSC(=O)/C=C/C=C/c1ccc2c(c1)OCO2; InChIKey GEVZCNXLEOONCV-TZKXQVKESA-J

Synonyms: 3'-phosphonatoadenosine 5'-{3-[(3R)-4-({3-[(2-{[(2E,4E)-5-(2H-1,3-benzodioxol-5-yl)penta-2,4-dienoyl]sulfanyl}ethyl)amino]-3-oxopropyl}amino)-3-hydroxy-2,2-dimethyl-4-oxobutyl] diphosphate}; [5-[(6-amino-9H-purin-9-yl)]-2-[[[[3-[2-[2-(5-benzo[1,3]dioxol- 5-ylpenta-2,4-dienoylsulfanyl)ethylcarbamoyl]ethylcarbamoyl]-3- hydroxy-2,2-dimethyl-propoxy]-hydroxy-phosphinoyl]oxy-hydroxy- phosphinoyl]oxymethyl]-4-hydroxy-tetrahydrofuran-3-yl] oxyphosphonic acid

KEGG C02611; MetaCyc EE-PIPEROYL-COA; ChEBI 57325

Consumed in:
- Piperidine + (E,E)-Piperoyl-CoA <=> CoA + H+ + Piperine (rxn02805, EC 2.3.1.145)
- Piperidine + (E,E)-Piperoyl-CoA => CoA + H+ (rxn46883, EC 2.3.1.145)